MADS-box transcription enhancer factor 2D
KEGG ortholog K09262
Symbol: MEF2D

[Pathways]
  cGMP-PKG signaling pathway (map04022)
  Apelin signaling pathway (map04371)
  Parathyroid hormone synthesis, secretion and action (map04928)

[Functional classification]
  KEGG Orthology (KO) > Brite Hierarchies > Protein families: genetic information processing > Transcription factors
  KEGG Orthology (KO) > Brite Hierarchies > Protein families: genetic information processing > Membrane trafficking
  Transcription factors > Eukaryotic type > beta-Scaffold factors with minor groove contacts > MADS-box regulators of differentiation, MEF-2
  Membrane trafficking > Autophagy > Chaperone mediated autophagy (CMA) > Selective cargos

[Genes in model organisms]
  Homo sapiens (human): MEF2D
  Mus musculus (house mouse): Mef2d
  Rattus norvegicus (rat): Mef2d
  Danio rerio (zebrafish): mef2d

[References]
  Breitbart RE et al. A fourth human MEF2 transcription factor, hMEF2D, is an early marker of the myogenic lineage. Development 118:1095-106 (1993) PMID:8269842
